Pathway figure: Pathways proposed for the biodegradation of pyrene by mycobacteria, including the complete pathway proposed for M
Paper: Advances in the field of high‐molecular‐weight polycyclic aromatic hydrocarbon biodegradation by bacteria. Robert A. Kanaly, et al. Microb Biotechnol. 2010 Mar;3(2):136-164. PMC3836582, F2
Possible Homo sapiens genes, matched automatically to the figure's text: COCH, CISH

Caption: Pathways proposed for the biodegradation of pyrene by mycobacteria, including the complete pathway proposed for M. vanbaalenii PYR‐1 to the TCA cycle (; ; ; ; ; ; ; ; ; ; ; ).
